Reaction: S-adenosyl-L-homocysteine (MNXM1102167) + rifamycin SV (MNXM1363979) + H(+) (MNXM1) = S-adenosyl-L-methionine (MNXM1363767) + 27-O-demethylrifamycin SV (MNXM738051)
Mass and charge balanced.
Compounds:
- S-adenosyl-L-homocysteine (MNXM1102167; chebi:57856), C14H20N6O5S, charge 0, SMILES NC1=NC=NC2=C1N=CN2[C@@H]1O[C@H](CSCC[C@H]([NH3+])C(=O)[O-])[C@@H](O)[C@H]1O
- rifamycin SV (MNXM1363979; chebi:84571), C37H46NO12, charge -1, SMILES CO[C@H]1/C=C/O[C@@]2(C)OC3=C(C2=O)C2=C(C([O-])=C3C)C(O)=C(C=C2O)NC(=O)/C(C)=C\C=C\[C@H](C)[C@H](O)[C@@H](C)[C@@H](O)[C@@H](C)[C@H](OC(C)=O)[C@@H]1C
- H(+) (MNXM1; mnx:PROTON), H, charge 1, SMILES [H+]
- S-adenosyl-L-methionine (MNXM1363767; chebi:59789), C15H23N6O5S, charge 1, SMILES C[S+](CC[C@H]([NH3+])C(=O)[O-])C[C@H]1O[C@@H](N2C=NC3=C2N=CN=C3N)[C@H](O)[C@@H]1O
- 27-O-demethylrifamycin SV (MNXM738051; chebi:84572), C36H44NO12, charge -1, SMILES CC(=O)O[C@H]1[C@H](C)[C@H](O)[C@H](C)[C@@H](O)[C@@H](C)/C=C/C=C(/C)C(=O)NC2=C(O)C3=C(C(O)=C2)C2=C(O[C@](C)(O/C=C/[C@H](O)[C@H]1C)C2=O)C(C)=C3[O-]

The same reaction in each source database:
- KEGG: S-Adenosyl-L-methionine + 27-O-Demethylrifamycin SV <=> S-Adenosyl-L-homocysteine + Rifamycin
- MetaCyc: S-adenosyl-L-methionine + 27-O-demethyl-rifamycin SV => S-adenosyl-L-homocysteine + rifamycin SV + H+
- Rhea: 27-O-demethylrifamycin SV + S-adenosyl-L-methionine = rifamycin SV + S-adenosyl-L-homocysteine + H(+)
- ModelSEED: S-Adenosyl-L-methionine + 27-O-Demethyl-rifamycin SV = S-Adenosyl-homocysteine + H+ + Rifamycin

Names: S-adenosyl-L-methionine:27-O-demethylrifamycin-SV 27-O-methyltransferase; 27-O-demethylrifamycin SV methyltransferase
EC numbers: 2.1.1.315 (27-O-demethylrifamycin SV methyltransferase)
Source identifiers: KEGG R06998, MetaCyc RXN-9611, Rhea 44740, ModelSEED rxn39785
MetaNetX MNXR110711
